Alpha-ribazole biosynthesis in Pseudomonas putida (strain ATCC 700007 / DSM 6899 / JCM 31910 / BCRC 17059 / LMG 24140 / F1)

Class: Nucleoside biosynthesis

Sub-pathway: alpha-ribazole from 5,6-dimethylbenzimidazole
Step 1 of 2: Nicotinate-nucleotide--dimethylbenzimidazole phosphoribosyltransferase, gene cobT (Pput_4040), UniProt A5W7Q4, EC 2.4.2.21
  5,6-dimethylbenzimidazole + nicotinate beta-D-ribonucleotide = alpha-ribazole 5'-phosphate + nicotinate + H(+) [RHEA:11196]
  Function: Catalyzes the synthesis of alpha-ribazole-5'-phosphate from nicotinate mononucleotide (NAMN) and 5,6-dimethylbenzimidazole (DMB).
  Evidence for the pathway: by sequence model
